ACAP3 (Homo sapiens): relations recorded in Comparative Toxicogenomics Database

ACAP3 is affected by (+)-catechin [PMID 24763279]; N(alpha)-methyl-L-tryptophan [PMID 31054353]; acetylsalicylic acid [PMID 11906190]; acrylamide [PMID 32763439]; aristolochic acid A [PMID 33212167]; bisphenol A [PMID 31601247]; cyclosporin A [PMID 25562108]; methyl methanesulfonate [PMID 23649840]; ozone [PMID 35430440]; paracetamol [PMID 22230336, 26690555, 33387578]; sodium arsenite [PMID 34032870]; toluene [PMID 26717081]; valproic acid [PMID 29154799].